iSFV_1184: genome-scale metabolic model of Shigella flexneri 5 str. 8401
A model in the BiGG Models knowledgebase.

The model has 2621 reactions, 1917 metabolites and 1183 genes. Metabolites by compartment: cytosol 1060, periplasm 472, extracellular space 385.

Subsystems (reactions, genes):
- Extracellular exchange: 384, 0
- Transport, Inner Membrane: 296, 183
- Transport, Outer Membrane Porin: 271, 6
- Glycerophospholipid Metabolism: 224, 22
- Cofactor and Prosthetic Group Biosynthesis: 217, 173
- Alternate Carbon Metabolism: 150, 131
- Nucleotide Salvage Pathway: 138, 74
- Cell Envelope Biosynthesis: 132, 50
- Inorganic Ion Transport and Metabolism: 116, 75
- Lipopolysaccharide Biosynthesis / Recycling: 56, 43
- Membrane Lipid Metabolism: 52, 14
- Oxidative Phosphorylation: 49, 84
- Transport, Outer Membrane: 46, 24
- Murein Recycling: 38, 29
- Arginine and Proline Metabolism: 38, 37
- Unassigned: 27, 31
- Purine and Pyrimidine Biosynthesis: 26, 22
- tRNA Charging: 22, 23
- Tyrosine, Tryptophan, and Phenylalanine Metabolism: 22, 23
- Glycolysis/Gluconeogenesis: 22, 32
- Threonine and Lysine Metabolism: 18, 18
- Transport Outer Membrane Porin: 18, 4
- Transport; Inner Membrane: 17, 1
- Valine, Leucine, and Isoleucine Metabolism: 16, 15
- Murein Biosynthesis: 15, 8
- Transport: 15, 14
- Citric Acid Cycle: 14, 21
- Methionine Metabolism: 14, 14
- Glycine and Serine Metabolism: 14, 14
- Cysteine Metabolism: 13, 24
- Pentose Phosphate Pathway: 12, 12
- Pyruvate Metabolism: 10, 18
- Alanine and Aspartate Metabolism: 10, 13
- Histidine Metabolism: 10, 9
- Reactions with no subsystem: 10, 9
- Folate Metabolism: 9, 10
- Methylglyoxal Metabolism: 8, 7
- Anaplerotic Reactions: 8, 9
- Nitrogen Metabolism: 8, 13
- Intracellular demand: 7, 0
- 4 hydroxyphenylacetate catabolism: 7, 6
- Transport Inner Membrane: 6, 3
- Glutamate Metabolism: 5, 8
- Exchange: 5, 6
- Biomass and maintenance functions: 4, 2
- Glyoxylate Metabolism: 4, 4
- Aromatic Acid Breakdown: 3, 6
- Lysine Metabolism: 2, 2
- penicillin breakdown: 2, 4
- Lipopolysaccharide Biosynthesis Recycling: 2, 6
- Translation: 1, 1
- Transport Outer Membrane: 1, 5
- Histidine metabolism: 1, 0
- Tryptophan metabolism: 1, 1
- Glutamate metabolism: 1, 2
- Benzoate degradation: 1, 1
- Tyrosine metabolism: 1, 1
- purine metabolism: 1, 1
- Alternate Carbon source: 1, 1

Biomass reaction E. coli biomass objective function (iJO1366) - WT - with 53.95 GAM estimate: 0.000223 10-Formyltetrahydrofolate [cytosol] + 0.000223 2-Demethylmenaquinol 8 [cytosol] + 2.5e-05 [2Fe-2S] iron-sulfur cluster [cytosol] + 0.000248 [4Fe-4S] iron-sulfur cluster [cytosol] + 0.000223 5-Methyltetrahydrofolate [cytosol] + 0.000279 Acetyl-CoA [cytosol] + 0.000223 Adenosylcobalamin [cytosol] + 0.499149 L-Alanine [cytosol] + 0.000223 S-Adenosyl-L-methionine [cytosol] + 0.28742 L-Arginine [cytosol] + 0.234232 L-Asparagine [cytosol] + 0.234232 L-Aspartate [cytosol] + 54.12 ATP [cytosol] + 0.000116 Bis-molybdopterin guanine dinucleotide [cytosol] + 2e-06 Biotin [cytosol] + 0.004952 Calcium [cytosol] + 0.000223 Chorismate [cytosol] + 0.004952 Chloride [cytosol] + 0.002944 Cardiolipin (tetrahexadecanoyl, n-C16:0) [periplasm] + 0.00229 Cardiolipin (tetrahexadec-9-enoyl, n-C16:1) [periplasm] + 0.00118 Cardiolipin (tetraoctadec-11-enoyl, n-C18:1) [periplasm] + 0.000168 Coenzyme A [cytosol] + 2.4e-05 Co2+ [cytosol] + 0.008151 Core oligosaccharide lipid A [extracellular space] + 0.129799 CTP [cytosol] + 0.000674 Copper [cytosol] + 0.088988 L-Cysteine [cytosol] + 0.024805 DATP [cytosol] + 0.025612 DCTP [cytosol] + 0.025612 DGTP [cytosol] + 0.024805 DTTP [cytosol] + 0.000223 Enterochelin [cytosol] + 0.000223 Flavin adenine dinucleotide oxidized [cytosol] + 0.006388 Fe2+ [cytosol] + 0.007428 Iron (Fe3+) [cytosol] + 0.255712 L-Glutamine [cytosol] + 0.255712 L-Glutamate [cytosol] + 0.595297 Glycine [cytosol] + 0.154187 Glycogen [cytosol] + 0.000223 Reduced glutathione [cytosol] + 0.209121 GTP [cytosol] + 48.7529 H2O [cytosol] + 0.000223 Heme O [cytosol] + 0.092056 L-Histidine [cytosol] + 0.282306 L-Isoleucine [cytosol] + 0.18569 Potassium [cytosol] + 0.437778 L-Leucine [cytosol] + 3e-06 Lipoate (protein bound) [cytosol] + 0.333448 L-Lysine [cytosol] + 3.1e-05 Malonyl CoA [cytosol] + 0.149336 L-Methionine [cytosol] + 0.008253 Magnesium [cytosol] + 0.000223 5,10-Methylenetetrahydrofolate [cytosol] + 0.000658 Manganese [cytosol] + 7e-06 Molybdate [cytosol] + 7e-06 Molybdopterin cytosine dinucleotide [cytosol] + 7e-06 Molybdopterin guanine dinucleotide [cytosol] + 0.000223 Menaquinol 8 [cytosol] + 0.001345 Two linked disacharide tripeptide murein units (uncrosslinked, middle of chain) [periplasm] + 0.000605 Two disacharide linked murein units, tripeptide crosslinked tetrapeptide (A2pm->D-ala) (middle of chain) [periplasm] + 0.005381 Two linked disacharide tetrapeptide murein units (uncrosslinked, middle of chain) [periplasm] + 0.005448 Two disacharide linked murein units, tetrapeptide corsslinked tetrapeptide (A2pm->D-ala) (middle of chain) [periplasm] + 0.000673 Three disacharide linked murein units (tetrapeptide crosslinked tetrapeptide (A2pm->D-ala) & tetrapeptide corsslinked tetrapeptide (A2pm->D-ala)) (middle of chain) [periplasm] + 0.001787 Nicotinamide adenine dinucleotide [cytosol] + 4.5e-05 Nicotinamide adenine dinucleotide - reduced [cytosol] + 0.000112 Nicotinamide adenine dinucleotide phosphate [cytosol] + 0.000335 Nicotinamide adenine dinucleotide phosphate - reduced [cytosol] + 0.012379 Ammonium [cytosol] + 0.000307 Nickel [cytosol] + 0.012366 Phosphatidylethanolamine (dihexadecanoyl, n-C16:0) [cytosol] + 0.031798 Phosphatidylethanolamine (dihexadecanoyl, n-C16:0) [periplasm] + 0.009618 Phosphatidylethanolamine (dihexadec-9enoyl, n-C16:1) [cytosol] + 0.024732 Phosphatidylethanolamine (dihexadec-9enoyl, n-C16:1) [periplasm] + 0.004957 Phosphatidylethanolamine (dioctadec-11-enoyl, n-C18:1) [cytosol] + 0.012747 Phosphatidylethanolamine (dioctadec-11-enoyl, n-C18:1) [periplasm] + 0.005707 Phosphatidylglycerol (dihexadecanoyl, n-C16:0) [cytosol] + 0.004892 Phosphatidylglycerol (dihexadecanoyl, n-C16:0) [periplasm] + 0.004439 Phosphatidylglycerol (dihexadec-9-enoyl, n-C16:1) [cytosol] + 0.003805 Phosphatidylglycerol (dihexadec-9-enoyl, n-C16:1) [periplasm] + 0.002288 Phosphatidylglycerol (dioctadec-11-enoyl, n-C18:1) [cytosol] + 0.001961 Phosphatidylglycerol (dioctadec-11-enoyl, n-C18:1) [periplasm] + 0.180021 L-Phenylalanine [cytosol] + 0.000223 Protoheme [cytosol] + 0.214798 L-Proline [cytosol] + 0.03327 Putrescine [cytosol] + 0.000223 Pyridoxal 5'-phosphate [cytosol] + 0.000223 Ubiquinol-8 [cytosol] + 0.000223 Riboflavin [cytosol] + 0.209684 L-Serine [cytosol] + 0.000223 Siroheme [cytosol] + 0.004126 Sulfate [cytosol] + 0.006744 Spermidine [cytosol] + 9.8e-05 Succinyl-CoA [cytosol] + 0.000223 5,6,7,8-Tetrahydrofolate [cytosol] + 0.000223 Thiamine diphosphate [cytosol] + 0.246506 L-Threonine [cytosol] + 0.055234 L-Tryptophan [cytosol] + 0.133993 L-Tyrosine [cytosol] + 5.5e-05 Undecaprenyl diphosphate [cytosol] + 0.140101 UTP [cytosol] + 0.411184 L-Valine [cytosol] + 0.000324 Zinc [cytosol] => 53.95 ADP [cytosol] + 53.95 H+ [cytosol] + 53.9459 Phosphate [cytosol] + 0.749831 Diphosphate [cytosol]

Biomass reaction E. coli biomass objective function (iJO1366) - core - with 53.95 GAM estimate: 0.000223 10-Formyltetrahydrofolate [cytosol] + 2.6e-05 [2Fe-2S] iron-sulfur cluster [cytosol] + 0.000223 2-Octaprenyl-6-hydroxyphenol [cytosol] + 0.00026 [4Fe-4S] iron-sulfur cluster [cytosol] + 0.513689 L-Alanine [cytosol] + 0.000223 S-Adenosyl-L-methionine [cytosol] + 0.295792 L-Arginine [cytosol] + 0.241055 L-Asparagine [cytosol] + 0.241055 L-Aspartate [cytosol] + 54.1248 ATP [cytosol] + 0.000122 Bis-molybdopterin guanine dinucleotide [cytosol] + 2e-06 Biotin [cytosol] + 0.005205 Calcium [cytosol] + 0.005205 Chloride [cytosol] + 0.000576 Coenzyme A [cytosol] + 2.5e-05 Co2+ [cytosol] + 0.133508 CTP [cytosol] + 0.000709 Copper [cytosol] + 0.09158 L-Cysteine [cytosol] + 0.026166 DATP [cytosol] + 0.027017 DCTP [cytosol] + 0.027017 DGTP [cytosol] + 0.026166 DTTP [cytosol] + 0.000223 Flavin adenine dinucleotide oxidized [cytosol] + 0.006715 Fe2+ [cytosol] + 0.007808 Iron (Fe3+) [cytosol] + 0.26316 L-Glutamine [cytosol] + 0.26316 L-Glutamate [cytosol] + 0.612638 Glycine [cytosol] + 0.215096 GTP [cytosol] + 48.6015 H2O [cytosol] + 0.094738 L-Histidine [cytosol] + 0.290529 L-Isoleucine [cytosol] + 0.195193 Potassium [cytosol] + 0.019456 KDO(2)-lipid IV(A) [extracellular space] + 0.450531 L-Leucine [cytosol] + 0.343161 L-Lysine [cytosol] + 0.153686 L-Methionine [cytosol] + 0.008675 Magnesium [cytosol] + 0.000223 5,10-Methylenetetrahydrofolate [cytosol] + 0.000691 Manganese [cytosol] + 7e-06 Molybdate [cytosol] + 0.013894 Two disacharide linked murein units, pentapeptide crosslinked tetrapeptide (A2pm->D-ala) (middle of chain) [periplasm] + 0.001831 Nicotinamide adenine dinucleotide [cytosol] + 0.000447 Nicotinamide adenine dinucleotide phosphate [cytosol] + 0.013013 Ammonium [cytosol] + 0.000323 Nickel [cytosol] + 0.017868 Phosphatidylethanolamine (dihexadecanoyl, n-C16:0) [cytosol] + 0.045946 Phosphatidylethanolamine (dihexadecanoyl, n-C16:0) [periplasm] + 0.054154 Phosphatidylethanolamine (dihexadec-9enoyl, n-C16:1) [cytosol] + 0.02106 Phosphatidylethanolamine (dihexadec-9enoyl, n-C16:1) [periplasm] + 0.185265 L-Phenylalanine [cytosol] + 0.000223 Protoheme [cytosol] + 0.221055 L-Proline [cytosol] + 0.000223 Pyridoxal 5'-phosphate [cytosol] + 0.000223 Riboflavin [cytosol] + 0.215792 L-Serine [cytosol] + 0.000223 Siroheme [cytosol] + 0.004338 Sulfate [cytosol] + 0.000223 5,6,7,8-Tetrahydrofolate [cytosol] + 0.000223 Thiamine diphosphate [cytosol] + 0.253687 L-Threonine [cytosol] + 0.056843 L-Tryptophan [cytosol] + 0.137896 L-Tyrosine [cytosol] + 5.5e-05 Undecaprenyl diphosphate [cytosol] + 0.144104 UTP [cytosol] + 0.423162 L-Valine [cytosol] + 0.000341 Zinc [cytosol] => 53.95 ADP [cytosol] + 53.95 H+ [cytosol] + 53.9457 Phosphate [cytosol] + 0.773903 Diphosphate [cytosol]